Curated chemical-gene interactions, Comparative Toxicogenomics Database
Organism: Sus scrofa

Interactions in context:
- [the compound co-treated with Oxygen deficiency] results in decreased expression of ADCYAP1 protein (PMID 28506824)
- Nicotine inhibits the reaction [[the compound co-treated with Oxygen deficiency] results in decreased expression of ADCYAP1 protein] (PMID 28506824)
- [the compound co-treated with Oxygen deficiency] results in decreased expression of ADCYAP1R1 protein (PMID 28506824)
- Nicotine affects the reaction [[Oxygen deficiency co-treated with the compound] affects the expression of CHRNA2 protein] (PMID 28235547)
- [Oxygen deficiency co-treated with the compound] affects the expression of CHRNA2 protein (PMID 28235547)
- Nicotine affects the reaction [[Oxygen deficiency co-treated with the compound] affects the expression of CHRNA3 protein] (PMID 28235547)
- [Oxygen deficiency co-treated with the compound] affects the expression of CHRNA3 protein (PMID 28235547)
- Nicotine affects the reaction [[Oxygen deficiency co-treated with the compound] affects the expression of CHRNA7 protein] (PMID 28235547)
- [Oxygen deficiency co-treated with the compound] affects the expression of CHRNA7 protein (PMID 28235547)
- Nicotine affects the reaction [[Oxygen deficiency co-treated with the compound] affects the expression of CHRNA9 protein] (PMID 28235547)
- [Oxygen deficiency co-treated with the compound] affects the expression of CHRNA9 protein (PMID 28235547)
- Nicotine affects the reaction [[Oxygen deficiency co-treated with the compound] affects the expression of CHRNB2 protein] (PMID 28235547)
- [Oxygen deficiency co-treated with the compound] affects the expression of CHRNB2 protein (PMID 28235547)

Effects on cell and tissue processes:
- [the compound co-treated with Oxygen deficiency] results in decreased positive regulation of organ growth, in Brain (PMID 28506824)

Compound: Carbon Dioxide (MeSH D002245)
